Text mining of the figure suggests these Homo sapiens genes: CD34, FCGR1BP, KRAS, HRAS, NRAS, MAPK1, MAPK3, MAPK11, MAPK12, MAPK13, MAPK14, MAPK8, MAPK9, MAPK10, ZHX2, ARAF, BRAF, RAF1, MAP2K2, MAP2K1, UTS2R, SLC14A2, APP, AAAS, AAA1, PSMA7

Caption: Projected signaling pathway mechanisms that alter the hematopoietic stem cell-lineage-fate, following the post-transcriptional dysregulation of the homeobox expression, as depicted in Figure 3
Paper: MicroRNA target homeobox messenger RNA in HIV induced hematopoietic inhibition. Prasad S. Koka, et al. Front Cell Dev Biol. 2024;12(NA). PMC11076784, F4
Pathway figure: MicroRNA target homeobox messenger RNA in HIV induced hematopoietic inhibition
